SKOR1: pathway-derived functional interactions
Reactome functional interaction network. Organism: Homo sapiens.

SKOR1 is acted on by [expression control] CTBP2, REST, SUZ12.